D-alanine(out) + L-alanine(in) = D-alanine(in) + L-alanine(out)
Rhea reaction RHEA:74039

Participants:
- D-alanine [D-alanine zwitterion] (outside): CHEBI:57416; formula C3H7NO2, charge 0; SMILES C[C@@H]([NH3+])C(=O)[O-]
- L-alanine [L-alanine zwitterion] (inside): CHEBI:57972; formula C3H7NO2, charge 0; SMILES C[C@H]([NH3+])C(=O)[O-]
- D-alanine [D-alanine zwitterion] (inside): CHEBI:57416; formula C3H7NO2, charge 0; SMILES C[C@@H]([NH3+])C(=O)[O-]
- L-alanine [L-alanine zwitterion] (outside): CHEBI:57972; formula C3H7NO2, charge 0; SMILES C[C@H]([NH3+])C(=O)[O-]
Reaction SMILES (left to right): C[C@@H]([NH3+])C(=O)[O-].C[C@H]([NH3+])C(=O)[O-]>>C[C@@H]([NH3+])C(=O)[O-].C[C@H]([NH3+])C(=O)[O-]
Status: approved, transport across a membrane, chemically balanced.

Enzymes curated in Swiss-Prot (3 proteins, 3 organisms):
- Mus musculus (Mouse): Slc7a10, Asc-type amino acid transporter 1 (P63115; experimental; PMID:10734121)
- Homo sapiens (Human): SLC7A10, Asc-type amino acid transporter 1 (Q9NS82; by similarity)
- Rattus norvegicus (Rat): Slc7a10, Asc-type amino acid transporter 1 (P63116; by similarity)

Literature: PMID:10734121
